OptFlux repository model iCAC490: D-alanine metabolism
Organism: Clostridium acetobutylicum ATCC 824
2 reactions and 2 genes.

1. D-Alanine:2-oxoglutarate aminotransferase (R01148), EC 2.6.1.21
   2-Oxoglutarate + D-Alanine ⇌ Pyruvate + 0.02 H+ + D-Glutamate  (cytoplasm)
   Genes: CAC0792

2. D-alanine:D-alanine ligase (ADP-forming) (R01150), EC 6.3.2.4
   ATP + 0.47 H+ + 2 D-Alanine ⇌ ADP + Orthophosphate + D-Alanyl-D-alanine  (cytoplasm)
   Genes: CAC2895